# Limonene-1,2-epoxide
KEGG compound C07271
Also called: Limonene oxide; (4R)-Limonene-1,2-epoxide

## Properties
* Formula: C10H16O
* Exact mass: 152.1201
* Mol weight: 152.23

## Reactions
* Limonene-1,2-epoxide + H2O <=> Limonene-1,2-diol (R05784, EC 3.3.2.8)
* (R)-Limonene + NADH + Oxygen + H+ <=> Limonene-1,2-epoxide + NAD+ + H2O (R06398, EC 1.14.13.107)
* (R)-Limonene + NADPH + Oxygen + H+ <=> Limonene-1,2-epoxide + NADP+ + H2O (R09393, EC 1.14.13.107)

## Pathways
* Limonene and pinene degradation (map00903)
* Microbial metabolism in diverse environments (map01120)

## Classification
* Lipids > PR  Prenol lipids > PR01 Isoprenoids > PR0102 C10 isoprenoids (monoterpenes) > PR010209 Menthane monoterpenoids
* Phytochemical compounds > Terpenoids > Monoterpenoids (C10) > Cyclic monoterpenes

## Cross-references
* CAS: 1195-92-2
* PubChem: 9480
* LIPIDMAPS: LMPR0102090015
* KNApSAcK: C00035852
* PDB-CCD: GH9[PDBj] LEO[PDBj]
* NIKKAJI: J27.205A
